glycine betaine biosynthesis (BRENDA pathway; reactions matched in BKMS-react)

- phospholipase D (EC 3.1.4.4) [Homo sapiens ENPP2, PLD1, PLD2; Mus musculus Enpp2, Pld1, Pld2; Saccharomyces cerevisiae S288C SPO14; Arabidopsis thaliana PLDALPHA1, PLDALPHA2, PLDALPHA3, PLDALPHA4, PLDBETA1, PLDBETA2, PLDDELTA, PLDGAMMA1, PLDGAMMA2, PLDGAMMA3, PLDZETA1, PLPZETA2]; sphingomyelin phosphodiesterase D (EC 3.1.4.41): a phosphatidylcholine + H2O = choline + a phosphatidate
   note: natural substrates
   ids: KEGG R01310; MetaCyc PHOSCHOL-RXN; SABIO-RK 1525; BRENDA BR15961
- choline dehydrogenase (EC 1.1.99.1) [Homo sapiens CHDH; Mus musculus Chdh; Escherichia coli K-12 betA]: choline + acceptor = betaine aldehyde + reduced acceptor
   note: natural substrates, generic
   ids: KEGG R01025; MetaCyc CHD-RXN; BRENDA BR36747
- glycine/sarcosine N-methyltransferase (EC 2.1.1.156); glycine/sarcosine/dimethylglycine N-methyltransferase (EC 2.1.1.162); glycine N-methyltransferase (EC 2.1.1.20) [Homo sapiens GNMT; Mus musculus Gnmt]: S-adenosyl-L-methionine + glycine = S-adenosyl-L-homocysteine + sarcosine
   note: further methylation of sarcosine to N,N-dimethylglycine (ec 2.1.1.156, see R07243); natural substrates
   ids: KEGG R00367; MetaCyc GLYCINE-N-METHYLTRANSFERASE-RXN; SABIO-RK 834; BRENDA BR43887
- glycine/sarcosine N-methyltransferase (EC 2.1.1.156); sarcosine/dimethylglycine N-methyltransferase (EC 2.1.1.157); glycine/sarcosine/dimethylglycine N-methyltransferase (EC 2.1.1.162); no enzyme assigned: S-adenosyl-L-methionine + sarcosine = S-adenosyl-L-homocysteine + N,N-dimethylglycine
   note: Unlike EC 2.1.1.156 (glycine/sarcosine N-methyltransferase), EC 2.1.1.157 (sarcosine/dimethylglycine N-methyltransferase) and EC 2.1.1.161 (dimethylglycine N-methyltransferase), this enzyme, from the halophilic methanoarchaeon Methanohalophilus portucalensis, can methylate glycine and all of its intermediates to form the compatible solute betaine |CITS: [17098399]|.; natural substrates
   ids: KEGG R07243; MetaCyc RXN-9679; BRENDA BR48619
- sarcosine/dimethylglycine N-methyltransferase (EC 2.1.1.157); dimethylglycine N-methyltransferase (EC 2.1.1.161); glycine/sarcosine/dimethylglycine N-methyltransferase (EC 2.1.1.162): S-adenosyl-L-methionine + N,N-dimethylglycine = S-adenosyl-L-homocysteine + betaine + H+
   note: natural substrates
   ids: KEGG R07244; MetaCyc RXN-9680; BRENDA BR48621
- glycine/sarcosine/dimethylglycine N-methyltransferase (EC 2.1.1.162): 3 S-adenosyl-L-methionine + glycine = 3 S-adenosyl-L-homocysteine + betaine
   note: natural substrates
   ids: MetaCyc RXN-13406; BRENDA BR50618
- aminobutyraldehyde dehydrogenase (EC 1.2.1.19) [Homo sapiens ALDH1A1, ALDH9A1, ALDH2; Mus musculus Aldh1a1, Aldh9a1, Aldh2; Escherichia coli K-12 patD, puuC; Arabidopsis thaliana ALDH10A8, ALDH10A9]; glycolaldehyde dehydrogenase (EC 1.2.1.21) [Escherichia coli K-12 aldA]; succinate-semialdehyde dehydrogenase (NAD+) (EC 1.2.1.24) [Homo sapiens ALDH2, ALDH5A1; Mus musculus Aldh2, Aldh5a1; Escherichia coli K-12 puuC; Arabidopsis thaliana ALDH5F1]; aldehyde dehydrogenase (NAD+) (EC 1.2.1.3) [Homo sapiens ALDH1A1, ALDH1B1, ALDH3A2, ALDH3B2, ALDH7A1, ALDH9A1, ALDH2; Mus musculus Aldh1a1, Aldh1a7, Aldh1b1, Aldh3a2, Aldh3b2, Aldh3b3, Aldh7a1, Aldh9a1, Aldh2; Saccharomyces cerevisiae S288C ALD2, ALD3, HFD1; Arabidopsis thaliana ALDH22A1, ALDH2B4, ALDH2B7, ALDH2C4, ALDH3F1, ALDH3H1, ALDH3I1, ALDH7B4; Bacillus subtilis subsp. subtilis str. 168 ywdH, aldX, dhaS, aldY]; 4-trimethylammoniobutyraldehyde dehydrogenase (EC 1.2.1.47) [Homo sapiens ALDH9A1; Mus musculus Aldh9a1; Arabidopsis thaliana ALDH10A8, ALDH10A9]; betaine-aldehyde dehydrogenase (EC 1.2.1.8) [Homo sapiens ALDH7A1; Mus musculus Aldh7a1; Escherichia coli K-12 betA, betB; Arabidopsis thaliana ALDH10A8, ALDH10A9; Bacillus subtilis subsp. subtilis str. 168 gbsA]: betaine aldehyde + NAD+ + H2O = betaine + NADH + 2 H+
   note: natural substrates
   ids: KEGG R02565; MetaCyc BADH-RXN; SABIO-RK 2478; BRENDA BR36784
Gene names in square brackets are Swiss-Prot proteins with that EC number.